Type: peptide, approved drug

Targets:
- AT1 receptor [AGTR1] (agonist, full agonist; pIC50 9.0-9.3; human; PMID 10193788, 26315714)
- AT2 receptor [AGTR2] (agonist, full agonist; pKd 10.2; human; PMID 2775266, 7850406)
- K2P3.1 [Kcnk3] (channel blocker; rat; PMID 10847588)

Ligand: angiotensin II